Curated chemical-gene interactions, Comparative Toxicogenomics Database
Organism: organism not stated

Interactions in context:
- the compound inhibits the reaction [Excitatory Amino Acid Agonists results in increased degradation of MFN2 protein] (PMID 25416777)

Compound: calpeptin (MeSH C071482)
